Pathway: dimethylallyl diphosphate biosynthesis
Organism: Shewanella halifaxensis (strain HAW-EB4)

Class: Isoprenoid biosynthesis

Sub-pathway: dimethylallyl diphosphate from (2E)-4-hydroxy-3-methylbutenyl diphosphate
Step 1 of 1: 4-hydroxy-3-methylbut-2-enyl diphosphate reductase, gene ispH (Shal_1134), UniProt B0TJB2, EC 1.17.7.4
  isopentenyl diphosphate + 2 oxidized [2Fe-2S]-[ferredoxin] + H2O = (2E)-4-hydroxy-3-methylbut-2-enyl diphosphate + 2 reduced [2Fe-2S]-[ferredoxin] + 2 H(+) [RHEA:24488]
  dimethylallyl diphosphate + 2 oxidized [2Fe-2S]-[ferredoxin] + H2O = (2E)-4-hydroxy-3-methylbut-2-enyl diphosphate + 2 reduced [2Fe-2S]-[ferredoxin] + 2 H(+) [RHEA:24825]
  Cofactors: [4Fe-4S] cluster
  Evidence for the pathway: by sequence model
